MNXR107139: pyridoxamine:oxaloacetate aminotransferase

Reaction: L-aspartate (MNXM1364497) + pyridoxal (MNXM311) = oxaloacetate (MNXM46) + pyridoxamine (MNXM548)
Mass and charge balanced.
Compounds:
- L-aspartate (MNXM1364497; chebi:29991), C4H6NO4, charge -1, SMILES [NH3+][C@@H](CC(=O)[O-])C(=O)[O-]
- pyridoxal (MNXM311; chebi:17310), C8H9NO3, charge 0, SMILES CC1=C(O)C(C=O)=C(CO)C=N1
- oxaloacetate (MNXM46; chebi:16452), C4H2O5, charge -2, SMILES O=C([O-])CC(=O)C(=O)[O-]
- pyridoxamine (MNXM548; chebi:57761), C8H13N2O2, charge 1, SMILES CC1=NC=C(CO)C(C[NH3+])=C1O
EC numbers: 2.6.1.31 (pyridoxamine--oxaloacetate transaminase)

The same reaction in each source database:
- BiGG PYOA: L-Aspartate + Pyridoxal = Oxaloacetate + Pyridoxamine
- KEGG R01713 (pyridoxamine:oxaloacetate aminotransferase): Pyridoxamine + Oxaloacetate <=> Pyridoxal + L-Aspartate
- MetaCyc PYROXALTRANSAM-RXN: pyridoxamine + oxaloacetate <=> pyridoxal + L-aspartate
- Rhea 10844: pyridoxamine + oxaloacetate = pyridoxal + L-aspartate
- SABIO-RK 1825: Oxaloacetate + Pyridoxamine = L-Aspartate + Pyridoxal
- ModelSEED rxn01254 (Pyridoxamine:oxaloacetate aminotransferase; R01713; pyridoxamine-oxaloacetate transaminase; pyridoxamine:oxaloacetate aminotransferase): Oxaloacetate + PM = L-Aspartate + Pyridoxal
